A KEGG ortholog group

## Pathways
- Thermogenesis (map04714)

## Diseases
- Fatal infantile cardioencephalomyopathy (H01200)
- Cytochrome c oxidase (COX) deficiency (H01368)

## Functional classification
- KEGG Orthology (KO) > Brite Hierarchies > Protein families: genetic information processing > Mitochondrial biogenesis
- Mitochondrial biogenesis > Mitochondrial quality control factors > Mitochondrial respiratory chain complex assembly factors > Complex-IV assembly factors

Name of this ortholog: cytochrome c oxidase assembly factor 6
KEGG ortholog K18179
Symbol: COA6

## Genes in model organisms
- Homo sapiens (human): COA6
- Mus musculus (house mouse): Coa6
- Drosophila melanogaster (fruit fly): CG42376
- Caenorhabditis elegans (nematode): coa-6
- Saccharomyces cerevisiae (budding yeast): COA6
- Arabidopsis thaliana (thale cress): AT5G58005
- Rattus norvegicus (rat): Coa6
- Danio rerio (zebrafish): coa6
- Schizosaccharomyces pombe (fission yeast): coa6
- Oryza sativa japonica (Japanese rice): 4345688

## References
- Vogtle FN et al. Intermembrane space proteome of yeast mitochondria. Mol Cell Proteomics 11:1840-52 (2012) PMID:22984289
- Ghosh A et al. Copper supplementation restores cytochrome c oxidase assembly defect in a mitochondrial disease model of COA6 deficiency. Hum Mol Genet 23:3596-606 (2014) PMID:24549041
